MNXR133044: aldehyde dehydrogenase (NAD(+))

Reaction: NADH (MNXM10) + H(+) (MNXM1) + 6-dimethylamino-2-naphthoic acid (MNXM38668) = 6-(dimethylamino)-2-naphthaldehyde (MNXM166609) + NAD(+) (MNXM8) + H2O (WATER)
Mass and charge balanced.
EC numbers: 1.2.1.3 (aldehyde dehydrogenase (NAD(+)))

The same reaction in each source database:
- SABIO-RK 6906: NAD+ + H2O + 6-(dimethylamino)-2-naphthaldehyde = NADH + H+ + 6-(dimethylamino)-2-naphthoate
